Organism: Tolumonas auensis (strain DSM 9187 / NBRC 110442 / TA 4)

Sub-pathway: D-glycero-alpha-D-manno-heptose 7-phosphate and D-glycero-beta-D-manno-heptose 7-phosphate from sedoheptulose 7-phosphate
Step 1 of 1: Phosphoheptose isomerase, gene gmhA (Tola_0913), UniProt C4LC62, EC 5.3.1.28
  2 D-sedoheptulose 7-phosphate = D-glycero-alpha-D-manno-heptose 7-phosphate + D-glycero-beta-D-manno-heptose 7-phosphate [RHEA:27489]
  Cofactors: Zn(2+)
  Location: Cytoplasm
  Function: Catalyzes the isomerization of sedoheptulose 7-phosphate in D-glycero-D-manno-heptose 7-phosphate.
  Evidence for the pathway: by sequence model

Pathway: D-glycero-D-manno-heptose 7-phosphate biosynthesis (carbohydrate biosynthesis) in Tolumonas auensis (strain DSM 9187 / NBRC 110442 / TA 4).
